DJ‐1 signalling in vascular smooth muscle cells
Protein deglycase DJ‐1 deficiency induces phenotypic switching in vascular smooth muscle cells and exacerbates atherosclerotic plaque instability. Zhao‐yang Wang, et al. J Cell Mol Med. 2021 Mar;25(6):2816-2827. PMC7957272, F7

DJ‐1 signalling in vascular smooth muscle cells. DJ‐1 modulates VSMCs phenotypic switch DJ‐1/ERK/KLF4 signalling pathway

Possible Homo sapiens genes, matched automatically to the figure's text: PARK7, MAPK3, MAPK1, EIF2AK3
